OR51E2 (Homo sapiens): relations recorded in Comparative Toxicogenomics Database
Gene-to-gene relations here were derived automatically, often by joining two papers through a shared chemical. They need not mean that one gene acts on the other.

OR51E2 is affected by CGP 52608 [PMID 28238834]; Resveratrol [PMID 23557933]; alpha-ionone [PMID 27226631]; benzo[a]pyrene [PMID 27901495]; beta-ionone; bisphenol A [PMID 31601247]; butanal [PMID 26079696]; clothianidin [PMID 31626844]; crocidolite asbestos [PMID 17331233]; fulvestrant [PMID 31601247]; propanal [PMID 26079696]; taurine [PMID 16579726].
OR51E2 is in a complex with RORA.